A biosynthetic gene cluster
Organism: Myxococcales bacterium (NCBI taxon 2026763)
Biosynthetic class: PKS
Locus: MW115850.1, positions 1-82421
Annotation: completeness unknown, quality questionable.

Genes, in cluster order
- QVV57664.1 (251 aa, - strand): hypothetical protein
- QVV57665.1 (317 aa, + strand): HEAT repeat domain-containing protein
- QVV57666.1 (586 aa, + strand): hypothetical protein
- QVV57667.1 (127 aa, - strand): hypothetical protein
- QVV57668.1 (720 aa, - strand): diguanylate cyclase DosC. predicted role: biosynthetic, additional
- QVV57669.1 (387 aa, + strand): HAMP domain-containing histidine kinase. predicted role: regulatory
- QVV57670.1 (241 aa, - strand): regulator of sirC expression with transglutaminase-like and TPR domain
- QVV57671.1 (273 aa, - strand): peptidoglycan-N-acetylglucosamine deacetylase. predicted role: biosynthetic, additional
- QVV57672.1 (193 aa, - strand): hypothetical protein
- QVV57673.1 (489 aa, + strand): membrane-bound polysaccharide acetyltransferase
- QVV57674.1 (99 aa, + strand): hypothetical protein
- QVV57675.1 (126 aa, + strand): hypothetical protein
- QVV57676.1 (209 aa, + strand): hypothetical protein
- QVV57677.1 (365 aa, + strand): tryptophan 2,3-dioxygenase
- QVV57678.1 (545 aa, + strand): HTTM domain-containing protein
- QVV57679.1 (126 aa, + strand): hypothetical protein
- QVV57680.1 (666 aa, + strand): HTTM domain-containing protein
- QVV57681.1 (410 aa, + strand): 6-deoxyerythronolide B hydroxylase. predicted role: biosynthetic, additional; domains p450
- QVV57682.1 (119 aa, + strand): hypothetical protein
- QVV57683.1 (336 aa, + strand): terpene cyclase. predicted role: biosynthetic; domains Terpene_synth_C
- spa1 (QVV57684.1; 2717 aa, + strand): beta-ketoacyl synthase. predicted role: biosynthetic; domain order ACP - PKS_KS(Hybrid-KS) - PKS_AT - PKS_AT - PKS_DH - PKS_ER - PKS_KR - PKS_PP
- spa2 (QVV57685.1; 1875 aa, + strand): malonyl CoA-acyl carrier protein transacylase. predicted role: biosynthetic; domain order PKS_KS(Hybrid-KS) - PKS_AT - PKS_DH - PKS_KR - PKS_PP
- spa3 (QVV57686.1; 3363 aa, + strand): hypothetical protein. predicted role: biosynthetic; domain order PKS_KS(Hybrid-KS) - PKS_AT - PKS_KR - ACP - PKS_KS(Hybrid-KS) - PKS_AT - PKS_DH - PKS_KR - PKS_PP
- spa4 (QVV57687.1; 3722 aa, + strand): polyketide synthase. predicted role: biosynthetic; domain order PKS_KS(Hybrid-KS) - PKS_AT - PKS_KR - PKS_PP - PKS_KS(Hybrid-KS) - PKS_AT - PKS_DH - PKS_ER - PKS_KR - PKS_PP
- spa5 (QVV57688.1; 1962 aa, - strand): KR domain-containing protein. predicted role: biosynthetic; domain order PKS_KS(Hybrid-KS) - PKS_KR - PKS_PP - Thioesterase
- QVV57689.1 (140 aa, - strand): hypothetical protein
- QVV57690.1 (379 aa, + strand): putative subtilisin-like protease. predicted role: biosynthetic, additional; domains Peptidase_S8
- QVV57691.1 (537 aa, - strand): kelch repeat-containing protein
- QVV57692.1 (404 aa, - strand): biosynthetic aromatic amino acid aminotransferase alpha. predicted role: biosynthetic, additional; domain order Aminotran_1_2
- QVV57693.1 (628 aa, + strand): putative subtilisin-like protease. predicted role: biosynthetic, additional; domains Peptidase_S8
- QVV57694.1 (437 aa, + strand): carboxyl-terminal processing protease
- QVV57695.1 (898 aa, + strand): DNA polymerase I
- QVV57696.1 (91 aa, - strand): 30S ribosomal protein S20
- QVV57697.1 (490 aa, - strand): alginate regulatory protein AlgP
- QVV57698.1 (195 aa, - strand): RNA polymerase sigma factor RpoE. predicted role: regulatory
- QVV57699.1 (431 aa, + strand): carboxy-terminal processing protease CtpA. predicted role: biosynthetic, additional; domains Peptidase_S41
- QVV57700.1 (411 aa, - strand): anaerobic glycerol-3-phosphate dehydrogenase subunit B
- QVV57701.1 (532 aa, - strand): anaerobic glycerol-3-phosphate dehydrogenase subunit A. predicted role: biosynthetic, additional; domains DAO, Fer2_BFD
- QVV57702.1 (142 aa, + strand): eicosanoid and glutathione metabolism membrane protein
- QVV57703.1 (247 aa, - strand): glycosyltransferase involved in cell wall bisynthesis. predicted role: biosynthetic, additional; domains Glycos_transf_2

References: PMID 34003283, doi:10.1093/jimb/kuab029

This cluster makes Sorangipyranone (MIBiG BGC0002338).

Compounds
- Sorangipyranone: C17H26O4, 294.1831 Da; SMILES CC[C@H](C)/C=C/[C@@H]1CC(=O)C(C)=C(CC[C@H](C)C(=O)O)O1; structure evidence: NMR [doi:10.1093/jimb/kuab029]; database ids npatlas:NPA033057